ModelSEED biochemistry: EC 4.2.1 (part 3 of 6)

582 reactions.

(S)-3-Hydroxyisobutyryl-CoA hydro-lyase (rxn02949): H2O + Methacrylyl-CoA <=> (S)-3-Hydroxyisobutyryl-CoA. EC 4.2.1.17; dG'0 0.1 +/- 0.4 kcal/mol (eQuilibrator); KEGG R04224; BiGG ECOAH12, ECOAH2c; also called 3-hydroxyacyl-CoA dehydratase (3-hydroxyisobutyryl-CoA); enoyl-CoA hydratase, bacterial
(S)-3-Hydroxyhexadecanoyl-CoA hydro-lyase (rxn03240): (S)-3-Hydroxyhexadecanoyl-CoA <=> H2O + (2E)-Hexadecenoyl-CoA. EC 4.2.1.17, 4.2.1.74; dG'0 0.6 +/- 0.4 kcal/mol (eQuilibrator); KEGG R04738; MetaCyc RXN-14272; BiGG ECOAH7, ECOAH7p; Rhea 31163, 31164, 31165, 31166; also called (E)-hexadec-2-enoyl-CoA hydratase; 3-hydroxyacyl-CoA dehydratase (3-hydroxyhexadecanoyl-CoA); enoyl-CoA hydratase (C16:0); enoyl-coa hydratase (c16:0)
(S)-3-Hydroxytetradecanoyl-CoA hydro-lyase (rxn03241): (S)-3-Hydroxytetradecanoyl-CoA <=> H2O + (2E)-Tetradecenoyl-CoA. EC 4.2.1.17, 4.2.1.74; dG'0 0.6 +/- 0.4 kcal/mol (eQuilibrator); KEGG R04740; BiGG ECOAH6, ECOAH6p; Rhea 31171, 31172, 31173, 31174; also called 3-hydroxyacyl-CoA dehydratase (3-hydroxytetradecanoyl-CoA); enoyl-CoA hydratase (C14:0)
(S)-Hydroxydecanoyl-CoA hydro-lyase (rxn03245): (S)-Hydroxydecanoyl-CoA <=> H2O + (2E)-Decenoyl-CoA. EC 4.2.1.17, 4.2.1.74; dG'0 0.6 +/- 0.4 kcal/mol (eQuilibrator); KEGG R04744; MetaCyc RXN-13616; BiGG ECOAH4, ECOAH4p; Rhea 31191, 31192, 31193, 31194; also called 3-hydroxyacyl-CoA dehydratase (3-hydroxydecanoyl-CoA); enoyl-CoA hydratase (C10:0); enoyl-coa hydratase (c10:0); trans-delta2-decenoyl-CoA hydratase
(S)-Hydroxyoctanoyl-CoA hydro-lyase (rxn03247): (S)-Hydroxyoctanoyl-CoA <=> H2O + (2E)-Octenoyl-CoA. EC 4.2.1.17, 4.2.1.74; dG'0 0.6 +/- 0.4 kcal/mol (eQuilibrator); KEGG R04746; MetaCyc RXN-20678; BiGG ECOAH3; Rhea 31199, 31200, 31201, 31202; also called 3-hydroxyacyl-CoA dehydratase (3-hydroxyoctanoyl-CoA); enoyl-CoA hydratase (C8:0); enoyl-CoA hydratase/isomerase family protein; enoyl-coa hydratase (c8:0)
cis-2-Methyl-5-isopropylhexa-2,5-dienoyl-CoA hydro-lyase (rxn04274): H2O + cis-2-Methyl-5-isopropylhexa-2,5-dienoyl-CoA <=> 3-Hydroxy-2,6-dimethyl-5-methylene-heptanoyl-CoA. EC 4.2.1.17; dG'0 0.2 +/- 0.5 kcal/mol (eQuilibrator); KEGG R06411; also called 3-hydroxy-2,6-dimethyl-5-methylene-heptanoyl-CoA hydro-lyase
trans-2-Methyl-5-isopropylhexa-2,5-dienoyl-CoA hydro-lyase (rxn04275): H2O + trans-2-Methyl-5-isopropylhexa-2,5-dienoyl-CoA <=> 3-Hydroxy-2,6-dimethyl-5-methylene-heptanoyl-CoA. EC 4.2.1.17; dG'0 0.2 +/- 0.5 kcal/mol (eQuilibrator); KEGG R06412
(3S)-3-hydroxyacyl-CoA hydro-lyase (rxn04751): H2O + 5-Carboxy-2-pentenoyl-CoA <=> (3S)-3-Hydroxyadipyl-CoA. EC 4.2.1.17; dG'0 -0.6 +/- 0.4 kcal/mol (eQuilibrator); KEGG R06942; MetaCyc RXN0-6513; also called 2,3-dehydroadipyl-CoA hydratase; trans-2,3-dehydroadipyl-coa hydratase
(3R)-3-Hydroxyacyl-CoA hydro-lyase (rxn06347): (R)-3-Hydroxyacyl-CoA <=> H2O + cis-2,3-Dehydroacyl-CoA. EC 4.2.1.17; KEGG R03224
(3S)-3-hydroxyacyl-CoA hydro-lyase (rxn07234): (S)-3-Hydroxyacyl-CoA <=> H2O + trans-3-Enoyl-CoA. EC 4.2.1.17; KEGG R07314; not balanced as written (MI:C:1/H:2)
R07889 (rxn07679): 3-Hydroxy-OPC8-CoA <=> H2O + trans-2-Enoyl-OPC8-CoA. EC 4.2.1.17, 4.2.1.74; dG'0 0.6 +/- 0.4 kcal/mol (eQuilibrator); KEGG R07889
R07893 (rxn07683): 3-Hydroxy-OPC6-CoA <=> H2O + trans-2-Enoyl-OPC6-CoA. EC 4.2.1.17, 4.2.1.74; dG'0 0.6 +/- 0.4 kcal/mol (eQuilibrator); KEGG R07893
R07897 (rxn07687): 3-Hydroxy-OPC4-CoA <=> H2O + trans-2-Enoyl-OPC4-CoA. EC 4.2.1.17, 4.2.1.74; dG'0 0.6 +/- 0.4 kcal/mol (eQuilibrator); KEGG R07897
3-hydroxyacyl-CoA dehydratase (3-hydroxyoctadecanoyl-CoA) (rxn08413): (S)-3-Hydroxyoctadecanoyl-CoA <=> H2O + (2E)-Octadecenoyl-CoA. EC 4.2.1.17; dG'0 0.6 +/- 0.4 kcal/mol (eQuilibrator); BiGG ECOAH8, ECOAH8p
Enoyl-CoA hydratase (rxn11152): H2O + Methacrylyl-CoA <=> 3-Hydroxyisobutyryl-CoA. EC 4.2.1.17; dG'0 0.1 +/- 0.4 kcal/mol (eQuilibrator); also called METHYLACYLYLCOA-HYDROXY-RXN; enoyl-coa hydratase, 3-Hydroxyisobutyryl-CoA forming
3-hydroxyacyl-CoA dehydratase (3-hydroxyoctadecanoyl-CoA), peroxisomal (rxn19661): (S)-3-Hydroxyoctadecanoyl-CoA <=> H2O + (2E)-Octadecenoyl-CoA. EC 4.2.1.17; dG'0 0.6 +/- 0.4 kcal/mol (eQuilibrator); BiGG ECOAH8, ECOAH8p; also called 3-hydroxyacyl-CoA dehydratase (3-hydroxyoctadecanoyl-CoA); obsolete duplicate of rxn08413
3-hydroxyacyl-CoA dehydratase (3-hydroxydodecanoyl-CoA), peroxisomal (rxn19662): (S)-3-Hydroxydodecanoyl-CoA <=> H2O + (2E)-Dodecenoyl-CoA. EC 4.2.1.17, 4.2.1.74; dG'0 0.6 +/- 0.4 kcal/mol (eQuilibrator); KEGG R04170; MetaCyc RXN-20675; BiGG ECOAH5, ECOAH5p; Rhea 31075, 31076, 31077, 31078; also called (S)-3-Hydroxydodecanoyl-CoA hydro-lyase; 3-hydroxyacyl-CoA dehydratase (3-hydroxydodecanoyl-CoA); enoyl-CoA hydratase (C12:0); enoyl-coa hydratase (c12:0); obsolete duplicate of rxn02911, rxn34731
enoyl-CoA hydratase/isomerase family protein (rxn19663): (S)-Hydroxyoctanoyl-CoA <=> H2O + (2E)-Octenoyl-CoA. EC 4.2.1.17, 4.2.1.74; dG'0 0.6 +/- 0.4 kcal/mol (eQuilibrator); KEGG R04746; MetaCyc RXN-20678; BiGG ECOAH3; Rhea 31199, 31200, 31201, 31202; also called (S)-Hydroxyoctanoyl-CoA hydro-lyase; 3-hydroxyacyl-CoA dehydratase (3-hydroxyoctanoyl-CoA); enoyl-CoA hydratase (C8:0); enoyl-coa hydratase (c8:0); obsolete duplicate of rxn03247, rxn34729
3-hydroxyacyl-CoA dehydratase (3-hydroxyhexadecanoyl-CoA), peroxisomal (rxn19664): (S)-3-Hydroxyhexadecanoyl-CoA <=> H2O + (2E)-Hexadecenoyl-CoA. EC 4.2.1.17, 4.2.1.74; dG'0 0.6 +/- 0.4 kcal/mol (eQuilibrator); KEGG R04738; MetaCyc RXN-14272; BiGG ECOAH7, ECOAH7p; Rhea 31163, 31164, 31165, 31166; also called (E)-hexadec-2-enoyl-CoA hydratase; (S)-3-Hydroxyhexadecanoyl-CoA hydro-lyase; 3-hydroxyacyl-CoA dehydratase (3-hydroxyhexadecanoyl-CoA); enoyl-CoA hydratase (C16:0); obsolete duplicate of rxn03240, rxn34733
3-hydroxyacyl-CoA dehydratase (3-hydroxydecanoyl-CoA), peroxisomal (rxn19668): (S)-Hydroxydecanoyl-CoA <=> H2O + (2E)-Decenoyl-CoA. EC 4.2.1.17, 4.2.1.74; dG'0 0.6 +/- 0.4 kcal/mol (eQuilibrator); KEGG R04744; MetaCyc RXN-13616; BiGG ECOAH4, ECOAH4p; Rhea 31191, 31192, 31193, 31194; also called (S)-Hydroxydecanoyl-CoA hydro-lyase; 3-hydroxyacyl-CoA dehydratase (3-hydroxydecanoyl-CoA); enoyl-CoA hydratase (C10:0); enoyl-coa hydratase (c10:0); obsolete duplicate of rxn03245, rxn34730
Methylacrylyl-CoA hydratase (rxn20198): (S)-3-Hydroxy-2-methylpropionyl-CoA <=> H2O + Methacrylyl-CoA. EC 4.2.1.17; dG'0 -0.1 +/- 0.4 kcal/mol (eQuilibrator); MetaCyc METHYLACYLYLCOA-HYDROXY-RXN; Rhea 31175, 31176, 31177, 31178; also called Enoyl hydrase; Unsaturated acyl-CoA hydratase
Methylacrylyl-CoA hydratase (rxn20199): (S)-3-Hydroxy-2-methylpropionyl-CoA <=> H2O + Methacrylyl-CoA. EC 4.2.1.17; dG'0 -0.1 +/- 0.4 kcal/mol (eQuilibrator); MetaCyc METHYLACYLYLCOA-HYDROXY-RXN; Rhea 31175, 31176, 31177, 31178; also called Enoyl hydrase; Unsaturated acyl-CoA hydratase; obsolete duplicate of rxn20198, rxn37687
RXN-10697.c (rxn21060): OPC8-3-hydroxyacyl-CoA <=> H2O + OPC8-trans-2-enoyl-CoA. EC 4.2.1.17; dG'0 0.6 +/- 0.4 kcal/mol (eQuilibrator); MetaCyc RXN-10697
RXN-10704.c (rxn21067): OPC6-3-hydroxyacyl-CoA <=> H2O + OPC6-trans-2-enoyl-CoA. EC 4.2.1.17; dG'0 0.6 +/- 0.4 kcal/mol (eQuilibrator); MetaCyc RXN-10704
RXN-10705.c (rxn21068): OPC4-3-hydroxyacyl-CoA <=> H2O + OPC4-trans-2-enoyl-CoA. EC 4.2.1.17; dG'0 0.6 +/- 0.4 kcal/mol (eQuilibrator); MetaCyc RXN-10705
RXN-11244.c (rxn21571): 3-(4-hydroxyphenyl)-3-hydroxy-propanoyl-CoA <=> H2O + 4-Coumaroyl-CoA. EC 4.2.1.17; dG'0 0.6 +/- 0.4 kcal/mol (eQuilibrator); MetaCyc RXN-11244
RXN-7838.c (rxn24473): D-3-HYDROXYACYL-COA <=> H2O + Cis-2-enoyl-CoAs. EC 4.2.1.17; MetaCyc RXN-17475, RXN-7838
RXN-7838.x (rxn24474): D-3-HYDROXYACYL-COA <=> H2O + Cis-2-enoyl-CoAs. EC 4.2.1.17; MetaCyc RXN-17475, RXN-7838; obsolete duplicate of rxn24473, rxn28371, rxn37791
Tiglyl-CoA hydratase (rxn27332): 2-methyl-3-hydroxy-butyryl-CoA <=> H2O + Tiglyl-CoA. EC 4.2.1.17; dG'0 -0.2 +/- 0.5 kcal/mol (eQuilibrator); KEGG R04204; MetaCyc TIGLYLCOA-HYDROXY-RXN; BiGG ECOAH9, ECOAH9ir; Rhea 31119, 31120, 31121, 31122; also called (2S,3S)-3-Hydroxy-2-methylbutanoyl-CoA hydro-liase; 2-Methylprop-2-enoyl-CoA (2-Methylbut-2-enoyl-CoA); Enoyl hydrase; Enoyl-CoA hydratase; obsolete duplicate of rxn02934, rxn31091, rxn31755, rxn37861
RXN-7699.m (rxn28355): 3-HYDROXYACYL-COA <=> H2O + TRANS-D2-ENOYL-COA. EC 4.2.1.17; not balanced as written (CPDFORMERROR)
RXN-7838.m (rxn28371): H2O + Cis-2-enoyl-CoAs <=> D-3-HYDROXYACYL-COA. EC 4.2.1.17; MetaCyc RXN-17475, RXN-7838; obsolete duplicate of rxn24473, rxn24474, rxn37791
3-hydroxyacyl-CoA dehydratase (3-hydroxytetradecanoyl-CoA), peroxisomal (rxn30370): (S)-3-Hydroxytetradecanoyl-CoA <=> H2O + (2E)-Tetradecenoyl-CoA. EC 4.2.1.17, 4.2.1.74; dG'0 0.6 +/- 0.4 kcal/mol (eQuilibrator); KEGG R04740; BiGG ECOAH6, ECOAH6p; Rhea 31171, 31172, 31173, 31174; also called (S)-3-Hydroxytetradecanoyl-CoA hydro-lyase; 3-hydroxyacyl-CoA dehydratase (3-hydroxytetradecanoyl-CoA); enoyl-CoA hydratase (C14:0); obsolete duplicate of rxn03241, rxn34732
METHYLACYLYLCOA-HYDROXY-RXN (rxn30732): H2O + Methacrylyl-CoA <=> 3-Hydroxyisobutyryl-CoA. EC 4.2.1.17; dG'0 0.1 +/- 0.4 kcal/mol (eQuilibrator); also called Enoyl-CoA hydratase; enoyl-coa hydratase, 3-Hydroxyisobutyryl-CoA forming; obsolete duplicate of rxn11152, rxn32157, rxn35540
TIGLYLCOA-HYDROXY-RXN (rxn31091): H2O + Tiglyl-CoA <=> 2-methyl-3-hydroxy-butyryl-CoA. EC 4.2.1.17; dG'0 0.2 +/- 0.5 kcal/mol (eQuilibrator); KEGG R04204; MetaCyc TIGLYLCOA-HYDROXY-RXN; BiGG ECOAH9, ECOAH9ir; Rhea 31119, 31120, 31121, 31122; also called (2S,3S)-3-Hydroxy-2-methylbutanoyl-CoA hydro-liase; 2-Methylprop-2-enoyl-CoA (2-Methylbut-2-enoyl-CoA); Enoyl hydrase; Enoyl-CoA hydratase; obsolete duplicate of rxn02934, rxn27332, rxn31755, rxn37861
Enoyl-CoA hydratase (rxn31755): H2O + Tiglyl-CoA <=> 2-methyl-3-hydroxy-butyryl-CoA. EC 4.2.1.17; dG'0 0.2 +/- 0.5 kcal/mol (eQuilibrator); KEGG R04204; MetaCyc TIGLYLCOA-HYDROXY-RXN; BiGG ECOAH9, ECOAH9ir; Rhea 31119, 31120, 31121, 31122; also called (2S,3S)-3-Hydroxy-2-methylbutanoyl-CoA hydro-liase; 2-Methylprop-2-enoyl-CoA (2-Methylbut-2-enoyl-CoA); Enoyl hydrase; Enoyl-CoA-hydratase-1; obsolete duplicate of rxn02934, rxn27332, rxn31091, rxn37861
Enoyl-CoA hydratase (rxn32157): H2O + Methacrylyl-CoA <=> 3-Hydroxyisobutyryl-CoA. EC 4.2.1.17; dG'0 0.1 +/- 0.4 kcal/mol (eQuilibrator); also called METHYLACYLYLCOA-HYDROXY-RXN; enoyl-coa hydratase, 3-Hydroxyisobutyryl-CoA forming; obsolete duplicate of rxn11152, rxn30732, rxn35540
enoyl-CoA hydratase (C8:0) (rxn34729): (S)-Hydroxyoctanoyl-CoA <=> H2O + (2E)-Octenoyl-CoA. EC 4.2.1.17, 4.2.1.74; dG'0 0.6 +/- 0.4 kcal/mol (eQuilibrator); KEGG R04746; MetaCyc RXN-20678; BiGG ECOAH3; Rhea 31199, 31200, 31201, 31202; also called (S)-Hydroxyoctanoyl-CoA hydro-lyase; 3-hydroxyacyl-CoA dehydratase (3-hydroxyoctanoyl-CoA); enoyl-CoA hydratase/isomerase family protein; obsolete duplicate of rxn03247, rxn19663
enoyl-CoA hydratase (C10:0) (rxn34730): (S)-Hydroxydecanoyl-CoA <=> H2O + (2E)-Decenoyl-CoA. EC 4.2.1.17, 4.2.1.74; dG'0 0.6 +/- 0.4 kcal/mol (eQuilibrator); KEGG R04744; MetaCyc RXN-13616; BiGG ECOAH4, ECOAH4p; Rhea 31191, 31192, 31193, 31194; also called (S)-Hydroxydecanoyl-CoA hydro-lyase; 3-hydroxyacyl-CoA dehydratase (3-hydroxydecanoyl-CoA); trans-delta2-decenoyl-CoA hydratase; obsolete duplicate of rxn03245, rxn19668
enoyl-CoA hydratase (C12:0) (rxn34731): (S)-3-Hydroxydodecanoyl-CoA <=> H2O + (2E)-Dodecenoyl-CoA. EC 4.2.1.17, 4.2.1.74; dG'0 0.6 +/- 0.4 kcal/mol (eQuilibrator); KEGG R04170; MetaCyc RXN-20675; BiGG ECOAH5, ECOAH5p; Rhea 31075, 31076, 31077, 31078; also called (S)-3-Hydroxydodecanoyl-CoA hydro-lyase; 3-hydroxyacyl-CoA dehydratase (3-hydroxydodecanoyl-CoA); obsolete duplicate of rxn02911, rxn19662
enoyl-CoA hydratase (C14:0) (rxn34732): (S)-3-Hydroxytetradecanoyl-CoA <=> H2O + (2E)-Tetradecenoyl-CoA. EC 4.2.1.17, 4.2.1.74; dG'0 0.6 +/- 0.4 kcal/mol (eQuilibrator); KEGG R04740; BiGG ECOAH6, ECOAH6p; Rhea 31171, 31172, 31173, 31174; also called (S)-3-Hydroxytetradecanoyl-CoA hydro-lyase; 3-hydroxyacyl-CoA dehydratase (3-hydroxytetradecanoyl-CoA); obsolete duplicate of rxn03241, rxn30370
enoyl-CoA hydratase (C16:0) (rxn34733): (S)-3-Hydroxyhexadecanoyl-CoA <=> H2O + (2E)-Hexadecenoyl-CoA. EC 4.2.1.17, 4.2.1.74; dG'0 0.6 +/- 0.4 kcal/mol (eQuilibrator); KEGG R04738; MetaCyc RXN-14272; BiGG ECOAH7, ECOAH7p; Rhea 31163, 31164, 31165, 31166; also called (E)-hexadec-2-enoyl-CoA hydratase; (S)-3-Hydroxyhexadecanoyl-CoA hydro-lyase; 3-hydroxyacyl-CoA dehydratase (3-hydroxyhexadecanoyl-CoA); obsolete duplicate of rxn03240, rxn19664
enoyl-coa hydratase, 3-Hydroxyisobutyryl-CoA forming (rxn35540): H2O + Methacrylyl-CoA <=> 3-Hydroxyisobutyryl-CoA. EC 4.2.1.17; dG'0 0.1 +/- 0.4 kcal/mol (eQuilibrator); also called Enoyl-CoA hydratase; METHYLACYLYLCOA-HYDROXY-RXN; obsolete duplicate of rxn11152, rxn30732, rxn32157
enoyl-coa hydratase, 3-Hydroxyisovaleryl-CoA forming (rxn35541): H2O + Dimethylacryloyl-CoA <=> 3-Hydroxyisovaleryl-CoA. EC 4.2.1.17; dG'0 -1.6 +/- 0.5 kcal/mol (eQuilibrator); KEGG R04137; Rhea 31079, 31080, 31081, 31082; also called 3-Hydroxyisopentyl-CoA hydro-lyase; 3-hydroxyisovaleryl-CoA hydro-lyase; obsolete duplicate of rxn02888
Methylacrylyl-CoA hydratase (rxn37687): (S)-3-Hydroxy-2-methylpropionyl-CoA <=> H2O + Methacrylyl-CoA. EC 4.2.1.17; dG'0 -0.1 +/- 0.4 kcal/mol (eQuilibrator); MetaCyc METHYLACYLYLCOA-HYDROXY-RXN; Rhea 31175, 31176, 31177, 31178; also called Enoyl hydrase; Unsaturated acyl-CoA hydratase; obsolete duplicate of rxn20198, rxn20199
RXN-10697.r (rxn37697): OPC8-3-hydroxyacyl-CoA <=> H2O + OPC8-trans-2-enoyl-CoA. EC 4.2.1.17; dG'0 0.6 +/- 0.4 kcal/mol (eQuilibrator); MetaCyc RXN-10697; obsolete duplicate of rxn21060
RXN-10704.r (rxn37698): OPC6-3-hydroxyacyl-CoA <=> H2O + OPC6-trans-2-enoyl-CoA. EC 4.2.1.17; dG'0 0.6 +/- 0.4 kcal/mol (eQuilibrator); MetaCyc RXN-10704; obsolete duplicate of rxn21067
RXN-10705.r (rxn37699): OPC4-3-hydroxyacyl-CoA <=> H2O + OPC4-trans-2-enoyl-CoA. EC 4.2.1.17; dG'0 0.6 +/- 0.4 kcal/mol (eQuilibrator); MetaCyc RXN-10705; obsolete duplicate of rxn21068
RXN-11244.r (rxn37707): 3-(4-hydroxyphenyl)-3-hydroxy-propanoyl-CoA <=> H2O + 4-Coumaroyl-CoA. EC 4.2.1.17; dG'0 0.6 +/- 0.4 kcal/mol (eQuilibrator); MetaCyc RXN-11244; obsolete duplicate of rxn21571
RXN-7838.r (rxn37791): D-3-HYDROXYACYL-COA <=> H2O + Cis-2-enoyl-CoAs. EC 4.2.1.17; MetaCyc RXN-17475, RXN-7838; obsolete duplicate of rxn24473, rxn24474, rxn28371
2,3-dehydroadipyl-CoA hydratase (rxn37816): (3S)-3-Hydroxyadipyl-CoA <=> H2O + 5-Carboxy-2-pentenoyl-CoA. EC 4.2.1.17; dG'0 0.6 +/- 0.4 kcal/mol (eQuilibrator); KEGG R06942; MetaCyc RXN0-6513; also called (3S)-3-hydroxyacyl-CoA hydro-lyase; trans-2,3-dehydroadipyl-coa hydratase; obsolete duplicate of rxn04751
Unsaturated acyl-CoA hydratase (rxn37861): 2-methyl-3-hydroxy-butyryl-CoA <=> H2O + Tiglyl-CoA. EC 4.2.1.17; dG'0 -0.2 +/- 0.5 kcal/mol (eQuilibrator); KEGG R04204; MetaCyc TIGLYLCOA-HYDROXY-RXN; BiGG ECOAH9, ECOAH9ir; Rhea 31119, 31120, 31121, 31122; also called (2S,3S)-3-Hydroxy-2-methylbutanoyl-CoA hydro-liase; 2-Methylprop-2-enoyl-CoA (2-Methylbut-2-enoyl-CoA); Enoyl hydrase; Enoyl-CoA hydratase; obsolete duplicate of rxn02934, rxn27332, rxn31091, rxn31755
(S)-3-Hydroxy-3-methylglutaryl-CoA hydro-lyase (trans-3-methylglutaconyl-CoA-forming) (rxn01504): HMG-CoA <=> H2O + 3-Methylglutaconyl-CoA. EC 4.2.1.18; dG'0 1.6 +/- 0.5 kcal/mol (eQuilibrator); KEGG R02085; MetaCyc METHYLGLUTACONYL-COA-HYDRATASE-RXN; BiGG MGCH, MGCOAH; Rhea 21536, 21537, 21538, 21539; also called (S)-3-Hydroxy-3-methylglutaryl-CoA hydro-lyase; (S)-3-hydroxy-3-methylglutaryl-CoA hydro-lyase; 3-methylglutaconyl CoA hydratase; Methylglutaconyl-CoA hydratase
Methylglutaconyl-CoA hydratase (rxn27998): HMG-CoA <=> H2O + 3-Methylglutaconyl-CoA. EC 4.2.1.18; dG'0 1.6 +/- 0.5 kcal/mol (eQuilibrator); KEGG R02085; MetaCyc METHYLGLUTACONYL-COA-HYDRATASE-RXN; BiGG MGCH, MGCOAH; Rhea 21536, 21537, 21538, 21539; also called (S)-3-Hydroxy-3-methylglutaryl-CoA hydro-lyase; (S)-3-Hydroxy-3-methylglutaryl-CoA hydro-lyase (trans-3-methylglutaconyl-CoA-forming); (S)-3-hydroxy-3-methylglutaryl-CoA hydro-lyase; (S)-3-hydroxy-3-methylglutaryl-CoA hydro-lyase (trans-3-methylglutaconyl-CoA-forming); obsolete duplicate of rxn01504, rxn30733, rxn32471
METHYLGLUTACONYL-COA-HYDRATASE-RXN (rxn30733): HMG-CoA <=> H2O + 3-Methylglutaconyl-CoA. EC 4.2.1.18; dG'0 1.6 +/- 0.5 kcal/mol (eQuilibrator); KEGG R02085; MetaCyc METHYLGLUTACONYL-COA-HYDRATASE-RXN; BiGG MGCH, MGCOAH; Rhea 21536, 21537, 21538, 21539; also called (S)-3-Hydroxy-3-methylglutaryl-CoA hydro-lyase; (S)-3-Hydroxy-3-methylglutaryl-CoA hydro-lyase (trans-3-methylglutaconyl-CoA-forming); (S)-3-hydroxy-3-methylglutaryl-CoA hydro-lyase; (S)-3-hydroxy-3-methylglutaryl-CoA hydro-lyase (trans-3-methylglutaconyl-CoA-forming); obsolete duplicate of rxn01504, rxn27998, rxn32471
Methylglutaconyl-CoA hydratase (rxn32471): HMG-CoA <=> H2O + 3-Methylglutaconyl-CoA. EC 4.2.1.18; dG'0 1.6 +/- 0.5 kcal/mol (eQuilibrator); KEGG R02085; MetaCyc METHYLGLUTACONYL-COA-HYDRATASE-RXN; BiGG MGCH, MGCOAH; Rhea 21536, 21537, 21538, 21539; also called (S)-3-Hydroxy-3-methylglutaryl-CoA hydro-lyase; (S)-3-Hydroxy-3-methylglutaryl-CoA hydro-lyase (trans-3-methylglutaconyl-CoA-forming); (S)-3-hydroxy-3-methylglutaryl-CoA hydro-lyase; (S)-3-hydroxy-3-methylglutaryl-CoA hydro-lyase (trans-3-methylglutaconyl-CoA-forming); obsolete duplicate of rxn01504, rxn27998, rxn30733
D-erythro-1-(Imidazol-4-yl)glycerol 3-phosphate hydro-lyase (rxn02473): D-erythro-imidazol-glycerol-phosphate => H2O + imidazole acetol-phosphate. EC 4.2.1.19; KEGG R03457; MetaCyc IMIDPHOSDEHYD-RXN; BiGG IGPDH; Rhea 11040, 11041, 11042, 11043; also called D-erythro-1-(imidazol-4-yl)glycerol-3-phosphate hydro-lyase [3-(imidazol-4-yl)-2-oxopropyl-phosphate-forming]; IGP dehydratase; imidazoleglycerol-phosphate dehydratase; not balanced as written (MI:-:-2/H:1|CI:1)
D-erythro-1-(imidazol-4-yl)glycerol 3-phosphate hydro-lyase (rxn19924): D-erythro-imidazol-glycerol-phosphate => H2O + imidazole acetol-phosphate. EC 4.2.1.19; KEGG R03457; MetaCyc IMIDPHOSDEHYD-RXN; BiGG IGPDH; Rhea 11040, 11041, 11042, 11043; also called D-erythro-1-(imidazol-4-yl)glycerol-3-phosphate hydro-lyase [3-(imidazol-4-yl)-2-oxopropyl-phosphate-forming]; IGP dehydratase; imidazoleglycerol-phosphate dehydratase; not balanced as written (MI:-:-2/H:1|CI:1); obsolete duplicate of rxn02473, rxn30708
IMIDPHOSDEHYD-RXN (rxn30708): D-erythro-imidazol-glycerol-phosphate => H2O + imidazole acetol-phosphate. EC 4.2.1.19; KEGG R03457; MetaCyc IMIDPHOSDEHYD-RXN; BiGG IGPDH; Rhea 11040, 11041, 11042, 11043; also called D-erythro-1-(Imidazol-4-yl)glycerol 3-phosphate hydro-lyase; D-erythro-1-(imidazol-4-yl)glycerol 3-phosphate hydro-lyase; D-erythro-1-(imidazol-4-yl)glycerol-3-phosphate hydro-lyase [3-(imidazol-4-yl)-2-oxopropyl-phosphate-forming]; IGP dehydratase; not balanced as written (MI:-:-2/H:1|CI:1); obsolete duplicate of rxn02473, rxn19924
L-serine hydro-lyase [adding 1-C-(indol-3-yl)glycerol 3-phosphate; L-tryptophan and glyceraldehyde-3-phosphate-forming] (rxn01964): L-Serine + Indoleglycerol phosphate <=> H2O + L-Tryptophan + Glyceraldehyde3-phosphate. EC 4.2.1.20; KEGG R02722; MetaCyc TRYPSYN-RXN; BiGG TRPS1r; Rhea 10532, 10533, 10534, 10535; also called L-Serine hydro-lyase (adding indoleglycerol-phosphate); L-serine hydro-lyase (adding indoleglycerol-phosphate); L-serine hydro-lyase [adding 1-C-(indol-3-yl)glycerol 3-phosphate, L-tryptophan and glyceraldehyde-3-phosphate-forming]; L-serine hydro-lyase [adding 1-C-(indol-3-yl)glycerol 3-phosphate
tryptophan synthase (rxn29936): L-Serine + Indoleglycerol phosphate <=> H2O + L-Tryptophan + Glyceraldehyde3-phosphate. EC 4.2.1.20; KEGG R02722; MetaCyc TRYPSYN-RXN; BiGG TRPS1r; Rhea 10532, 10533, 10534, 10535; also called L-Serine hydro-lyase (adding indoleglycerol-phosphate); L-serine hydro-lyase (adding indoleglycerol-phosphate); L-serine hydro-lyase [adding 1-C-(indol-3-yl)glycerol 3-phosphate, L-tryptophan and glyceraldehyde-3-phosphate-forming]; L-serine hydro-lyase [adding 1-C-(indol-3-yl)glycerol 3-phosphate; obsolete duplicate of rxn01964, rxn31096, rxn33994
tryptophan synthase (indoleglycerol phosphate) (rxn30066): L-Serine + C'-(3-Indolyl)-glycerol 3-phosphate <=> H2O + L-Tryptophan + H+ + Glyceraldehyde3-phosphate. EC 4.2.1.20; BiGG TRPS1; also called L-serine hydrolyase
tryptophan synthase (indoleglycerol phosphate) (rxn30067): C'-(3-Indolyl)-glycerol 3-phosphate <=> H+ + Glyceraldehyde3-phosphate + indol. EC 4.2.1.20; BiGG TRPS3; also called D-glyceraldehyde-3-phosphate lyase
TRYPSYN-RXN (rxn31096): L-Serine + Indoleglycerol phosphate <=> H2O + L-Tryptophan + Glyceraldehyde3-phosphate. EC 4.2.1.20; KEGG R02722; MetaCyc TRYPSYN-RXN; BiGG TRPS1r; Rhea 10532, 10533, 10534, 10535; also called L-Serine hydro-lyase (adding indoleglycerol-phosphate); L-serine hydro-lyase (adding indoleglycerol-phosphate); L-serine hydro-lyase [adding 1-C-(indol-3-yl)glycerol 3-phosphate, L-tryptophan and glyceraldehyde-3-phosphate-forming]; L-serine hydro-lyase [adding 1-C-(indol-3-yl)glycerol 3-phosphate; obsolete duplicate of rxn01964, rxn29936, rxn33994
Tryptophan Synthase (rxn33994): L-Serine + Indoleglycerol phosphate <=> H2O + L-Tryptophan + Glyceraldehyde3-phosphate. EC 4.2.1.20; KEGG R02722; MetaCyc TRYPSYN-RXN; BiGG TRPS1r; Rhea 10532, 10533, 10534, 10535; also called L-Serine hydro-lyase (adding indoleglycerol-phosphate); L-serine hydro-lyase (adding indoleglycerol-phosphate); L-serine hydro-lyase [adding 1-C-(indol-3-yl)glycerol 3-phosphate, L-tryptophan and glyceraldehyde-3-phosphate-forming]; L-serine hydro-lyase [adding 1-C-(indol-3-yl)glycerol 3-phosphate; obsolete duplicate of rxn01964, rxn29936, rxn31096
D-glyceraldehyde-3-phosphate lyase (rxn35360): C'-(3-Indolyl)-glycerol 3-phosphate <=> H+ + Glyceraldehyde3-phosphate + indol. EC 4.2.1.20; BiGG TRPS3; also called tryptophan synthase (indoleglycerol phosphate); obsolete duplicate of rxn30067
L-serine hydrolyase (rxn35362): L-Serine + C'-(3-Indolyl)-glycerol 3-phosphate <=> H2O + L-Tryptophan + H+ + Glyceraldehyde3-phosphate. EC 4.2.1.20; BiGG TRPS1; also called tryptophan synthase (indoleglycerol phosphate); obsolete duplicate of rxn30066
L-Serine hydro-lyase (adding homocysteine) (rxn00953): L-Serine + Homocysteine <=> H2O + Cystathionine. EC 4.2.1.22; dG'0 -6.2 +/- 0.7 kcal/mol (eQuilibrator); KEGG R01289; BiGG CYSTS; also called Cystathionine beta-synthase; cystathionine b-synthase
L-Serine hydro-lyase (adding homocysteine) (rxn03380): L-Serine + Selenohomocysteine => H2O + Selenocystathionine. EC 4.2.1.22; KEGG R04942
L-serine hydro-lyase (adding hydrogen sulfide, L-cysteine-forming) (rxn05909): L-Serine + H+ + H2S <=> H2O + L-Cysteine. EC 4.2.1.22; KEGG R00891; MetaCyc RXN-19038
L-serine hydro-lyase (adding homocysteine; L-cystathionine-forming) (rxn15167): L-Serine + Homocysteine <=> H2O + L-Cystathionine. EC 4.2.1.22; dG'0 -6.2 +/- 0.7 kcal/mol (eQuilibrator); KEGG R01290; MetaCyc CYSTATHIONINE-BETA-SYNTHASE-RXN; Rhea 10112, 10113, 10114, 10115; also called L-serine hydro-lyase (adding homocysteine); L-serine hydro-lyase (adding homocysteine, L-cystathionine-forming); L-serine hydro-lyase (adding homocysteine; L-cystathionine-forming)
CYSTATHIONINE-BETA-SYNTHASE-RXN (rxn30635): L-Serine + Homocysteine <=> H2O + L-Cystathionine. EC 4.2.1.22; dG'0 -6.2 +/- 0.7 kcal/mol (eQuilibrator); KEGG R01290; MetaCyc CYSTATHIONINE-BETA-SYNTHASE-RXN; Rhea 10112, 10113, 10114, 10115; also called L-serine hydro-lyase (adding homocysteine); L-serine hydro-lyase (adding homocysteine, L-cystathionine-forming); L-serine hydro-lyase (adding homocysteine; L-cystathionine-forming); obsolete duplicate of rxn15167
Cystathionine beta-synthase (rxn32102): L-Serine + Homocysteine <=> H2O + Cystathionine. EC 4.2.1.22; dG'0 -6.2 +/- 0.7 kcal/mol (eQuilibrator); KEGG R01289; BiGG CYSTS; also called L-Serine hydro-lyase (adding homocysteine); cystathionine b-synthase; obsolete duplicate of rxn00953
L-Serine hydro-lyase (adding homocysteine) (rxn32860): L-Serine + Selenohomocysteine <=> H2O + Selenocystathionine. EC 4.2.1.22; not balanced as written (CPDFORMERROR)
L-Serine hydro-lyase (adding homocysteine) (rxn32869): L-Serine + Selenohomocysteine <=> H2O + Selenocystathionine. EC 4.2.1.22; not balanced as written (CPDFORMERROR); obsolete duplicate of rxn32860
5-aminolevulinate hydro-lyase (adding 5-aminolevulinate and cyclizing; porphobilinogen-forming) (rxn00029): 2 5-Aminolevulinate => 2 H2O + H+ + Porphobilinogen. EC 4.2.1.24; KEGG R00036; MetaCyc PORPHOBILSYNTH-RXN; BiGG HEM2, PPBNGS; Rhea 24064, 24065, 24066, 24067; also called 5-Aminolevulinate hydro-lyase(adding 5-aminolevulinate and; 5-aminolevulinate hydro-lyase (adding 5-aminolevulinate and cyclizing); 5-aminolevulinate hydro-lyase (adding 5-aminolevulinate and cyclizing, porphobilinogen-forming); 5-aminolevulinate hydro-lyase (adding 5-aminolevulinate and cyclizing
PORPHOBILSYNTH-RXN.d (rxn28081): 2 5-Aminolevulinate => 2 H2O + H+ + Porphobilinogen. EC 4.2.1.24; KEGG R00036; MetaCyc PORPHOBILSYNTH-RXN; BiGG HEM2, PPBNGS; Rhea 24064, 24065, 24066, 24067; also called 5-Aminolevulinate hydro-lyase(adding 5-aminolevulinate and; 5-aminolevulinate hydro-lyase (adding 5-aminolevulinate and cyclizing); 5-aminolevulinate hydro-lyase (adding 5-aminolevulinate and cyclizing, porphobilinogen-forming); 5-aminolevulinate hydro-lyase (adding 5-aminolevulinate and cyclizing; obsolete duplicate of rxn00029
L-Arabinonate hydro-lyase (rxn01828): L-Arabinonate => H2O + 2-Dehydro-3-deoxy-D-pentonate. EC 4.2.1.25; dG'0 -9.7 +/- 0.7 kcal/mol (eQuilibrator); KEGG R02522
L-arabonate dehydratase (rxn20001): L-Arabinonate => H2O + 2-dehydro-3-deoxy-L-arabinonate. EC 4.2.1.25; dG'0 -8.6 +/- 0.3 kcal/mol (eQuilibrator); MetaCyc L-ARABINONATE-DEHYDRATASE-RXN; Rhea 20968, 20969, 20970, 20971; also called L-arabinonate dehydratase; L-arabinonate hydro-lyase; L-arabinonate hydro-lyase (2-dehydro-3-deoxy-L-arabinonate-forming); L-arabonate dehydrase
Acetoacetate hydro-lyase (3-butynoate-forming) (rxn00996): Acetoacetate => H2O + 3-Butynoate. EC 4.2.1.27; KEGG R01367; also called Acetoacetate hydro-lyase
3-Oxopropanoate hydro-lyase (rxn01177): 3-Oxopropanoate => H2O + Propynoate. EC 4.2.1.27; KEGG R01611; MetaCyc MALONATE-SEMIALDEHYDE-DEHYDRATASE-RXN; Rhea 17957, 17958, 17959, 17960; also called 3-oxopropanoate hydro-lyase (propynoate-forming); acetylenecarboxylate hydratase; acetylenemonocarboxylate hydrase; acetylenemonocarboxylate hydratase
propane-1,2-diol hydro-lyase (rxn01709): 1,2-Propanediol => H2O + Propanal. EC 4.2.1.28; dG'0 -9.2 +/- 0.8 kcal/mol (Group contribution); KEGG R02376; Rhea 14569, 14570, 14571, 14572
propane-1,2-diol hydro-lyase (rxn15324): (R)-1,2-Propanediol => H2O + Propanal. EC 4.2.1.28; dG'0 -9.2 +/- 0.8 kcal/mol (Group contribution); KEGG R02376
propane-1,2-diol hydro-lyase (rxn15325): (S)-Propane-1,2-diol => H2O + Propanal. EC 4.2.1.28; dG'0 -9.2 +/- 0.8 kcal/mol (Group contribution); KEGG R02376; MetaCyc PROPANEDIOL-DEHYDRATASE-RXN; BiGG PPDD; also called 1,2-propanediol dehydratase; DL-1,2-propanediol hydro-lyase; Propanediol dehydratase; adenosylcobalamin-dependent diol dehydratase
glycerol hydro-lyase (3-hydroxypropanal-forming) (rxn00768): Glycerol => H2O + 3-Hydroxypropanal. EC 4.2.1.30; dG'0 -7.0 +/- 0.6 kcal/mol (eQuilibrator); KEGG R01047; MetaCyc GLYCEROL-DEHYDRATASE-RXN; Rhea 19765, 19766, 19767, 19768; also called glycerol dehydrase; glycerol dehydratase; glycerol hydro-lyase
Glycerol hydro-lyase (rxn00769): Glycerol => H2O + Lactaldehyde. EC 4.2.1.30; dG'0 -8.1 +/- 0.5 kcal/mol (eQuilibrator); KEGG R01048
Glycerol hydro-lyase (rxn15106): Glycerol => H2O + L-Lactaldehyde. EC 4.2.1.30; dG'0 -6.2 +/- 0.6 kcal/mol (eQuilibrator); KEGG R01048
Glycerol hydro-lyase (rxn15107): Glycerol => H2O + D-Lactaldehyde. EC 4.2.1.30; dG'0 -7.5 +/- 0.5 kcal/mol (eQuilibrator); KEGG R01048
(R)-Malate hydro-lyase (rxn01745): D-Malate <=> H2O + Maleate. EC 4.2.1.31; dG'0 4.5 +/- 0.0 kcal/mol (openTECR); KEGG R02419; MetaCyc MALEATE-HYDRATASE-RXN; Rhea 23692, 23693, 23694, 23695; also called (R)-malate hydro-lyase (maleate-forming); D-malate hydro-lyase; malease; maleate hydratase
(R,R)-tartrate hydro-lyase (oxaloacetate-forming) (rxn00245): Tartrate => H2O + Oxaloacetate. EC 4.2.1.32; dG'0 -9.2 +/- 0.5 kcal/mol (eQuilibrator); KEGG R00339; MetaCyc LTARTDEHYDRA-RXN; BiGG TARTD; Rhea 15413, 15414, 15415, 15416; also called (R,R)-Tartrate hydro-lyase; (R,R)-tartrate hydro-lyase; (S,S)-Tartrate hydro-lyase; L(+)-tartrate dehydratase
2-Isopropylmalate hydro-lyase (rxn02789): 2-Isopropylmalate <=> H2O + 2-Isopropylmaleate. EC 4.2.1.33; dG'0 1.6 +/- 0.5 kcal/mol (eQuilibrator); KEGG R03968; MetaCyc 3-ISOPROPYLMALISOM-RXN; BiGG IPPMIb, LEU1_2; Rhea 16293, 16294, 16295, 16296; also called (2R,3S)-3-isopropylmalate hydro-lyase; (2R,3S)-3-isopropylmalate hydro-lyase (2-isopropylmaleate-forming); 2-isopropylmalate hydratase; 3-isopropylmalate dehydratase